Equation: 7,8-dihydroneopterin 3'-triphosphate = 6-pyruvoyl-5,6,7,8-tetrahydropterin + triphosphate + H(+)
Left side:
- 7,8-dihydroneopterin 3'-triphosphate [7,8-dihydroneopterin 3'-triphosphate(4−)]: CHEBI:58462; formula C9H12N5O13P3, charge -4; SMILES Nc1nc2c(c(=O)[nH]1)N=C([C@H](O)[C@H](O)COP(=O)([O-])OP(=O)([O-])OP(=O)([O-])[O-])CN2
Right side:
- 6-pyruvoyl-5,6,7,8-tetrahydropterin [(R)-dyspropterin]: CHEBI:136564; formula C9H11N5O3, charge 0; SMILES CC(=O)C(=O)[C@H]1CNc2nc(N)[nH]c(=O)c2N1
- triphosphate [triphosphate(5−)]: CHEBI:18036; formula O10P3, charge -5; SMILES O=P([O-])([O-])OP(=O)([O-])OP(=O)([O-])[O-]
- H(+) [hydron]: CHEBI:15378; formula H, charge 1; SMILES [H+]
Reaction SMILES (left to right): NC1=NC2=C(N=C([C@H](O)[C@H](O)COP(=O)([O-])OP(=O)([O-])OP(=O)([O-])[O-])CN2)C(=O)N1>>[H][C@]1(C(=O)C(C)=O)CNC2=C(N1)C(=O)NC(N)=N2.O=P([O-])([O-])OP(=O)([O-])OP(=O)([O-])[O-].[H+]
Status: approved, chemically balanced.

Enzymes curated in Swiss-Prot (9 proteins, 9 organisms):
- Homo sapiens (Human): PTS (Q03393; experimental; PMID:1282802)
- Caenorhabditis elegans: ptps-1 (O02058)
- Dictyostelium discoideum (Social amoeba): ptsA (Q1ZXI0)
- Drosophila melanogaster (Fruit fly): pr (P48611)
- Mus musculus (Mouse): Pts (Q9R1Z7; physiological direction left-to-right; curator inference; PMID:9894812)
- Poecilia reticulata (Guppy) (Acanthophacelus reticulatus): pts (Q90W95)
- Pongo abelii (Sumatran orangutan) (Pongo pygmaeus abelii): PTS (Q5REZ5)
- Rattus norvegicus (Rat): Pts (P27213; physiological direction left-to-right; curator inference; PMID:1939130)
- Salmo salar (Atlantic salmon): pts (P80081)

Literature: PMID:16510994, PMID:3279951, PMID:9774432, PMID:10024455, PMID:1282802

Enzyme classification: EC 4.2.3.12, 6-pyruvoyltetrahydropterin synthase
Gene Ontology function: GO:0003874 6-pyruvoyltetrahydropterin synthase activity
Cross-references: MetaCyc 4.2.3.12-RXN; M-CSA M0084; KEGG R04286
Rhea entry RHEA:22048.
